Curated chemical-gene interactions, Comparative Toxicogenomics Database
Organism: Rana temporaria

Effects on cell and tissue processes:
- the compound inhibits the reaction [Chlorides results in increased potassium ion import across plasma membrane], in Erythrocytes, Cells, Cultured (PMID 19936761)
- the compound inhibits the reaction [[Sodium Chloride deficiency co-treated with Ouabain] promotes the reaction [Chlorides results in increased potassium ion import across plasma membrane]], in Erythrocytes, Cells, Cultured (PMID 19936761)

Compound: Sodium Fluoride (MeSH D012969)
